Inhibition of N-linked glycosylation leads to Accumulation of misfolded proteins
Key event relationship 1864, AOP-Wiki
Upstream event: Inhibition of N-linked glycosylation
Downstream event: Accumulation of misfolded proteins

Part of:
- Inhibition of N-linked glycosylation leads to liver injury (AOP 285)

Description:
Inhibition of glycosylation leads to an accumulation of misfolded proteins in the ER.

Biological plausibility:
The inhibition compromises the Glycosylation-directed quality control of the ER associated degradation (ERAD) leading to a build up of misfolded proteins. N-linked glycosylation is crucial for correct recognition and clearance of misfolded proteins. Their ability to bypass clearance leads to the build up of misfolded proteins.

Empirical evidence:
The ER, glycosylation is performed to newly synthesized unfolded proteins. Misfolded proteins recognized by ER- associated degradation (ERAD). (Stein et al., 2014) (Breitling and Aebi, 2013)
The terminal glucoses and mannoses in combination with lectin receptors maintain correct folding of nascent polypeptide and contribute in the elimination of misfolded proteins(Adnan et al., 2016)(Araki & Nagata, 2012)(Shao & Hegde, 2016)(Kim, Spear, & Ng, 2005) (Li, K. et al. (2011)
This quality control of protein folding is glycosylation directed. Misfolded proteins that are unglycosylated fail to be recognized by ERAD (Shental-Bechor & Levy, 2008)(Xu and Ng, 2015)
Link between N-linked glycosylation and the UPR, disrupting glycosylation enhances the degradation of ATP binding cassette (Nakajima et al., 2011)
Experiments with cDNA encoding N-gly-cosylation-deficient P-gp showed that P-gp without the glycan is stuck in subcellular compartments (Draheim et al., 2010).
Folding-incompetent proteins carrying N-glycans are extracted from futile folding cycles in the calnexin chaperone system upon intervention of EDEM1, EDEM2 and EDEM3, three ER-stress-induced members of the glycosyl hydrolase 47 family.(Olivari and Molinari, 2007)

Uncertainties and inconsistencies:
What is causing the misfolding?

References:
Adnan, H. et al. (2016) ‘Endoplasmic reticulum-targeted subunit toxins provide a new approach to rescue misfolded mutant proteins and revert cell models of genetic diseases’, PLoS ONE, 11(12), pp. 1–19. doi:10.1371/journal.pone.0166948
Araki, K. and Nagata, K. (2012) ‘SUP: Protein folding and quality control in the ER.’, Cold Spring Harbor perspectives in biology, 4(8), p. a015438. doi:10.1101/cshperspect.a015438
Breitling, J. and Aebi, M. (2013) ‘N-linked protein glycosylation in the endoplasmic reticulum’, Cold Spring Harbor Perspectives in Biology, 5(8), pp. 1–15. doi: 10.1101/cshperspect.a013359.
Draheim, V., Reichel, A., Weitschies, W., & Moenning, U. (2010). N-glycosylation of ABC transporters is associated with functional activity in sandwich-cultured rat hepatocytes. European Journal of Pharmaceutical Sciences, 41(2), 201–209. https://doi.org/10.1016/j.ejps.2010.06.005
Kim, W., Spear, E. D. and Ng, D. T. W. (2005) ‘Yos9p detects and targets misfolded glycoproteins for ER-associated degradation’, Molecular Cell, 19(6), pp. 753–764. doi: 10.1016/j.molcel.2005.08.010
Stein, A. et al. (2014) ‘Key Steps in ERAD of Luminal ER Proteins Reconstituted with Purified Components’, Cell. doi: 10.1016/j.cell.2014.07.050.
Li, K. et al. (2011) ‘Repression of N-glycosylation triggers the unfolded protein response (UPR) and overexpression of cell wall protein and chitin in aspergillus fumigatus’, Microbiology, 157(7), pp. 1968–1979. doi:
Shao, S. and Hegde, R. S. (2016) ‘Target Selection during Protein Quality Control’, Trends in Biochemical Sciences. Elsevier Ltd, 41(2), pp. 124–137. doi: 10.1016/j.tibs.2015.10.007.
Shental-Bechor, D. and Levy, Y. (2008) ‘Effect of glycosylation on protein folding: A close look at thermodynamic stabilization’, Proceedings of the National Academy of Sciences, 105(24), pp. 8256–8261. doi: 10.1073/pnas.0801340105.
Nakajima, S. et al. (2011) ‘Selective Abrogation of BiP/GRP78 Blunts Activation of NF- B through the ATF6 Branch of the UPR: Involvement of C/EBP and mTOR-Dependent Dephosphorylation of Akt’, Molecular and Cellular Biology. doi: 10.1128/MCB.00939-10.
Olivari, S., & Molinari, M. (2007). Glycoprotein folding and the role of EDEM1, EDEM2 and EDEM3 in degradation of folding-defective glycoproteins. FEBS Letters, 581(19), 3658–3664. https://doi.org/10.1016/j.febslet.2007.04.070
Xu, C. and Ng, D. T. W. (2015) ‘Glycosylation-directed quality control of protein folding’, Nature Reviews Molecular Cell Biology. Nature Publishing Group, 16(12), pp. 742–752. doi: 10.1038/nrm4073.